Regulon: MetJ regulon
Organism: Shewanella amazonensis SB2B
Source: RegPrecise 3
Regulator type: Transcription factor
Regulation mode: repressor
Size: 13 genes in 11 operons
Method: comparative genomics reconstruction; positions are relative to the first gene's start codon
Biological process: Methionine biosynthesis; Methionine metabolism
Effector: S-adenosylmethionine
Regulator family: MetJ
Regulator locus tag: Sama_3172
Regulog: MetJ - Shewanellaceae

Regulated operons:
- metF. Sites: GGCCATAT-(0)-AGACGTCC at -49 (score 6); AGACGTCC-(0)-AAACGTCC at -41 (score 6.8). Genes: metF (Sama_3169): 5,10-methylenetetrahydrofolate reductase (EC 1.5.1.20).
- COG3126-metA. Sites: GGATGTAT-(0)-AGACATCC at -51 (score 6.1); AGACATCC-(0)-AGAAGTCT at -43 (score 6.7). Genes: COG3126 (Sama_1373): Lipoprotein-related protein; metA (Sama_1374): Homoserine O-succinyltransferase (EC 2.3.1.46).
- metH. Sites: GGACGTCT-(0)-ATACGTAT at -127 (score 6.3); ATACGTAT-(0)-AAATGTCC at -119 (score 5.7). Genes: metH (Sama_0758): 5-methyltetrahydrofolate--homocysteine methyltransferase (EC 2.1.1.13).
- metB-metL. Sites: AGACGTCT-(0)-AAACGTCT at -105 (score 7.3); AGCCATCC-(0)-AGACATCT at -50 (score 6.5). Genes: metB (Sama_3171): Cystathionine gamma-synthase (EC 2.5.1.48); metL (Sama_3170): Aspartokinase (EC 2.7.2.4) / Homoserine dehydrogenase (EC 1.1.1.3).
- metE. Sites: AAACTTCT-(0)-AGACGTCC at -91 (score 6.6); AGACGTCC-(0)-AGACGCCT at -83 (score 6.8). Genes: metE (Sama_2627): 5-methyltetrahydropteroyltriglutamate--homocysteine methyltransferase (EC 2.1.1.14).
- metK. Site: GGCCGTCT-(0)-AGATGTAG at -61 (score 5.4). Genes: metK (Sama_2760): S-adenosylmethionine synthetase (EC 2.5.1.6).
- metR. Sites: AGGCGTCT-(0)-GGACGTCT at -97 (score 6.7); GGACGTCT-(0)-AGAAGTTT at -89 (score 6.4). Genes: metR (Sama_2628): Homocysteine-responsive transcriptional regulator of methionine metabolism, LysR family.
- metJ. Sites: AGATGTCT-(0)-GGATGGCT at -180 (score 6); AGACGTTT-(0)-AGACGTCT at -125 (score 7.3); AGACGTCT-(0)-AAACGTAA at -117 (score 6.3). Genes: metJ (Sama_3172): S-adenosylmethionine-responsive transcriptional repressor MetJ.
- msrA. Site: AGCCGTCC-(0)-AGACATCC at -28 (score 6.5). Genes: msrA (Sama_1707): Peptide methionine sulfoxide reductase MsrA (EC 1.8.4.11).
- metT. Sites: AACCATCT-(0)-AGACGTCT at -155 (score 6.6); AGATGGCT-(0)-GGCTATCT at -131 (score 5.3). Genes: metT (Sama_2935): Methionine transporter MetT, NhaC antiporter family.
- btuB. Sites: AGACTTTT-(0)-ATACGTTT at -276 (score 5.8); ATACGTTT-(0)-AGACGTCT at -268 (score 6.6). Genes: btuB (Sama_2631): TonB-dependent outer membrane transporter for vitamin B12.
